Compound: 1,3-beta-D-Galactosyl-N-acetyl-D-glucosaminyl-1,3-beta-D-galactosyl-1,4-D-glucosylceramide
KEGG compound C04910
Also called: Ceramidetetrasaccharide; Ceramidetetrahexoside; Paragloboside; Lc4Cer

Properties
  Formula: C45H79N2O23R

Reactions
  UDP-alpha-D-galactose + N-Acetyl-beta-D-glucosaminyl-(1->3)-beta-D-galactosyl-(1->4)-beta-D-glucosyl-(1<->1)-ceramide <=> UDP + 1,3-beta-D-Galactosyl-N-acetyl-D-glucosaminyl-1,3-beta-D-galactosyl-1,4-D-glucosylceramide (R04610, EC 2.4.1.86)
  1,3-beta-D-Galactosyl-N-acetyl-D-glucosaminyl-1,3-beta-D-galactosyl-1,4-D-glucosylceramide + UDP-alpha-D-galactose <=> Ceramidepentasaccharide + UDP (R04644)
  1,3-beta-D-Galactosyl-N-acetyl-D-glucosaminyl-1,3-beta-D-galactosyl-1,4-D-glucosylceramide + UDP-N-acetyl-D-galactosamine <=> Ceramidepentasaccharide + UDP (R04645)
  1,3-beta-D-Galactosyl-N-acetyl-D-glucosaminyl-1,3-beta-D-galactosyl-1,4-D-glucosylceramide + GDP-L-fucose <=> Fuc-alpha1->2Gal-beta1->3GlcNAc-beta1->3Gal-beta1->4Glc-beta1-1'Cer + GDP (R04646)

Pathways
  Glycosphingolipid biosynthesis - lacto and neolacto series (map00601)
  Metabolic pathways (map01100)

Networks
  Blood group carbohydrate antigen biosynthesis (nt06035)

Comment
  Generic compound in reaction hierarchy
  Same as: G00037

Cross-references
  PubChem: 7460
